Organism: Frankia casuarinae (strain DSM 45818 / CECT 9043 / HFP020203 / CcI3)

Member: Cobyric acid synthase, gene cobQ (Francci3_2603), UniProt Q2J9S7
  Function: Catalyzes amidations at positions B, D, E, and G on adenosylcobyrinic A,C-diamide. NH(2) groups are provided by glutamine, and one molecule of ATP is hydrogenolyzed for each amidation.
  Evidence for the pathway: by sequence model

Sub-pathway: adenosylcobalamin from cob(II)yrinate a,c-diamide
Step 7 of 7: Adenosylcobinamide-GDP ribazoletransferase, gene cobS (Francci3_3131), UniProt Q2J8A4, EC 2.7.8.26
  alpha-ribazole + adenosylcob(III)inamide-GDP = adenosylcob(III)alamin + GMP + H(+) [RHEA:16049]
  alpha-ribazole 5'-phosphate + adenosylcob(III)inamide-GDP = adenosylcob(III)alamin 5'-phosphate + GMP + H(+) [RHEA:23560]
  Cofactors: Mg(2+)
  Location: Cell membrane; Multi-pass membrane protein
  Evidence for the pathway: by sequence model

Pathway: adenosylcobalamin biosynthesis (cofactor biosynthesis) in Frankia casuarinae (strain DSM 45818 / CECT 9043 / HFP020203 / CcI3).
